Reaction: UDP + nLc5Cer = UDP-N-acetyl-alpha-D-glucosamine + Lactoneotetraosylceramide
Not balanced or not checked.
Compounds:
- UDP (MNXM1102128; chebi:58223), C9H11N2O12P2, charge -3, SMILES O=C1C=CN([C@@H]2O[C@H](COP(=O)([O-])OP(=O)([O-])[O-])[C@@H](O)[C@H]2O)C(=O)N1
- nLc5Cer (MNXM64809; hmdb:HMDB0062506), C52H92N2O28, charge 0, SMILES CCCCCCCCCCCCCC=C[C@@H](O)[C@H](CO[C@@H]1O[C@H](CO)[C@@H](O[C@@H]2O[C@H](CO)[C@H](O)[C@H](O[C@@H]3O[C@H](CO)[C@@H](O[C@@H]4O[C@H](CO)[C@H](O)[C@H](O[C@H]5O[C@H](CO)[C@H](O)[C@H](O)[C@H]5O)[C@H]4O)[C@H](O)[C@H]3N=C(C)O)[C@H]2O)[C@H](O)[C@H]1O)N=C(C)O
- UDP-N-acetyl-alpha-D-glucosamine (MNXM1104529; chebi:57705), C17H25N3O17P2, charge -2, SMILES CC(=O)N[C@H]1[C@@H](OP(=O)([O-])OP(=O)([O-])OC[C@H]2O[C@@H](N3C=CC(=O)NC3=O)[C@H](O)[C@@H]2O)O[C@H](CO)[C@@H](O)[C@@H]1O
- Lactoneotetraosylceramide (MNXM729632; biggM:gal14acglcgalgluside_cho)

The same reaction in each source database:
- BiGG: H+ + UDP C9H11N2O12P2 + NLc5Cer = UDP-N-acetyl-D-glucosamine + Lactoneotetraosylceramide

Names: UDP-GlcNAc:betaGal beta-1,3-N-acetylglucosaminyltransferase 1

Source identifiers: BiGG B3GNT11g_cho
MetaNetX MNXR96170
